Lipoprotein biosynthesis (diacylglyceryl transfer) in Cupriavidus pinatubonensis (strain JMP 134 / LMG 1197) (Cupriavidus necator (strain JMP 134))

Class: Protein modification

Member: Phosphatidylglycerol--prolipoprotein diacylglyceryl transferase, gene lgt (Reut_A0641), UniProt Q475B0, EC 2.5.1.145
  L-cysteinyl-[prolipoprotein] + a 1,2-diacyl-sn-glycero-3-phospho-(1'-sn-glycerol) = an S-1,2-diacyl-sn-glyceryl-L-cysteinyl-[prolipoprotein] + sn-glycerol 1-phosphate + H(+) [RHEA:56712]
  Location: Cell inner membrane; Multi-pass membrane protein
  Function: Catalyzes the transfer of the diacylglyceryl group from phosphatidylglycerol to the sulfhydryl group of the N-terminal cysteine of a prolipoprotein, the first step in the formation of mature lipoproteins.
  Evidence for the pathway: by sequence model
